# FGA
Type: protein
Organism: Homo sapiens
Identifier: P02671
Protein name: Fibrinogen alpha chain

Targets:
- FGA up-regulates Platelet_aggregation (phenotype) (indirect). PMID 16418530
- FGA up-regulates ITGAX by binding. PMID 7679388
- FGA is a component of Fibrinogen (complex). PMID 25427968